Leupeptin
KEGG compound C01591

Properties
Formula: C20H38N6O4
Exact mass: 426.2955
Mol weight: 426.55

Cross-references
CAS: 24365-47-7
PubChem: 4746
ChEBI: 226583 6426
J-GLOBAL: J93.946C
